One subsystem of iECSF_1327, a genome-scale metabolic model of Escherichia coli SE15: 2 reactions and 2 genes.

1. Iron transporter
   Iron [extracellular space] <-> Iron [periplasm]
   Genes: ECSF_1828 or ECSF_1827

2. Iron transporter
   Iron [periplasm] <-> Iron [cytosol]
   Genes: ECSF_1828 or ECSF_1827

Subsystem: iron metabolism